Ligand: SCH 206272
Type: synthetic organic

Targets:
- NK1 receptor [TACR1] (antagonist; pKi 8.3-8.9; human; PMID 12206858)
- NK2 receptor [TACR2] (antagonist; pKi 9.4; human; PMID 12206858)
- NK3 receptor [TACR3] (antagonist; pKi 9.5; human; PMID 12206858)